Estriol
Oryctolagus cuniculus, Comparative Toxicogenomics Database, MeSH D004964

Interactions in context:
- [Estriol co-treated with Cholesterol] results in increased expression of NOS2 protein (PMID 12020746)
- [Estriol co-treated with Cholesterol] results in increased expression of NOS3 mRNA (PMID 12020746)
